MNXR136324: isoheptadecanoyl-lysylphosphatidylglycerol synthesis

Reaction: diphosphate (MNXM11) + AMP (MNXM728294) + Isoheptadecanoyllysylphophatidylglycerol (MNXM8762) = L-lysine (MNXM1364268) + ATP (MNXM3) + Diisoheptadecanoylphosphatidylglycerol (MNXM5129)
Not balanced or not checked.

The same reaction in each source database:
- ModelSEED rxn10328 (isoheptadecanoyl-lysylphosphatidylglycerol synthesis): ATP + L-Lysine + Diisoheptadecanoylphosphatidylglycerol = PPi + AMP + H+ + Isoheptadecanoyllysylphophatidylglycerol
